# DSG3
Organism: Homo sapiens
Identifier: P32926
Protein name: Desmoglein-3

Regulation collected from pathway and interaction resources:
1. CASP3 (Caspase-3) acts on DSG3 [ELM, HPRD, HPRD-phos; PMID 11500511]
2. DSC1 (Desmocollin-1) acts on DSG3 [CellChatDB, CellTalkDB, ICELLNET, connectomeDB2020; PMID 27298358]
3. DSC2 (Desmocollin-2) acts on DSG3 [CellChatDB, ICELLNET, connectomeDB2020; PMID 27298358]
4. DSC3 (Desmocollin-3) acts on DSG3 [CellChatDB, CellTalkDB, ICELLNET, connectomeDB2020; PMID 27298358]
5. FURIN (Furin) acts on DSG3 [HPRD, HPRD-phos; PMID 12586364]
6. Cleavage at Arg49 by FURIN [HPRD; PMID 12586364]
7. Cleavage at Asp781 by CASP3 [HPRD; PMID 11500511]
8. Binding partners, no direction known: PKP3 [HPRD, Lit-BM-17; PMID 12707304]

Intercellular roles and location: adhesion, cell adhesion, cell surface, desmosome, intracellular, matrix adhesion, plasma membrane, plasma membrane transmembrane, receptor, tight junction, transmembrane, transmembrane predicted